Regulon: mtf1 regulon
Species: Schizosaccharomyces pombe
Database: Gene Ontology annotations (PomBase)
Regulator gene: SPAC1002.08c, RNA polymerase-specificity factor Mtf1

Activated targets (1):
- srk1 (SPCC1322.08), MAPK-activated protein kinase Srk1: target of positive regulation of transcription by RNA polymerase II, mutant phenotype, PMID 21138961
